Pathway figure: Proposed mechanism of urokinase-type plasminogen activator receptor (uPAR)-targeted Beta-E liposomes combined with cisplatin (DDP) for the treatment of bladder cancer
Paper: An ATF24 peptide-functionalized β-elemene-nanostructured lipid carrier combined with cisplatin for bladder cancer treatment. Bingtao Zhai, et al. Cancer Biol Med. 2020 Aug 15;17(3):676-692. PMC7476079, Figure 1
Automatic matches of the figure's words to Homo sapiens gene names (unchecked): PLAUR, POLD1, BCL2, BAX, PARP1, PARP2, PARP3, TIPARP, PARP6, PARP8, PARP10, PARP15, PARP4, TNKS, PARP14, PARP16, PARP11, PARP12, TNKS2, PARP9

Caption: The proposed mechanism of urokinase-type plasminogen activator receptor (uPAR)-targeted β-E liposomes combined with cisplatin (DDP) for the treatment of bladder cancer. (A) The uPAR was highly expressed in tumor cells, angiogenic endothelial cells, stromal fibroblasts, and macrophages. The binding of ATF24 peptide-modified liposomes to stromal fibroblasts, macrophages, and tumor cells enhanced the retention of liposomes in the tumor microenvironment and tumor tissues. Receptor-mediated internalization of nanoparticle drug carriers increased cellular drug delivery and therapeutic effects. (B) The combination of ATF24-PEG-Lipo-β-E and DDP significantly inhibited KU-19-19 cell proliferation and promoted cell apoptosis, which were associated with the caspase-dependent pathway and the Cdc25C/Cdc2/cyclin B1 signaling pathway.
